Class: enzyme

Ligands:
1. RKI-1447 (inhibitor, inhibition; pIC50 8.5; human; PMID 23275831)
2. compound 11d [DOI: 10.1039/c0md00194e] (inhibitor, inhibition; pIC50 7.1; human)

Target: CDC42 binding protein kinase alpha
Family: GEK subfamily
Genes: human CDC42BPA; mouse Cdc42bpa; rat Cdc42bpa